Methoxychlor
Rodentia, Comparative Toxicogenomics Database, MeSH D008731

Interactions in context:
- Methoxychlor binds to and results in increased activity of NR1I2 protein (PMID 16054614)
- Methoxychlor binds to and results in increased activity of NR1I3 protein (PMID 16054614)

Effects on cell and tissue processes:
- Methoxychlor results in increased positive regulation of intracellular estrogen receptor signaling pathway, in Uterus (PMID 30192161)
- [Methoxychlor co-treated with Calcium] results in increased protein kinase C activity, in Brain (PMID 2706741)
